Organism: Homo sapiens
Source: UniProt tissue, tissue

Members (4):
- DHFR, DHX34, SLC22A4, TRAPPC14

Category: Whole blood